N(6)-methyl-L-lysyl(37)-[histone H3] (cpd43140) in ModelSEED biochemistry

Formed in:
- S-Adenosyl-L-methionine + L-lysyl(37)-[histone H3] <=> S-Adenosyl-homocysteine + H+ + N(6)-methyl-L-lysyl(37)-[histone H3] (rxn56242)
Consumed in:
- S-Adenosyl-L-methionine + N(6)-methyl-L-lysyl(37)-[histone H3] <=> S-Adenosyl-homocysteine + H+ + N(6),N(6)-dimethyl-L-lysyl(37)-[histone H3] (rxn56243)